CAMSAP3 (KIAA1543)
Signalling relations curated in SPIKE. Organism: Homo sapiens.

- Interacts with: TUBB3 (Y2H) [PMID 16169070]; TUBB4A (Y2H) [PMID 17145710]